Organism: Ureaplasma parvum serovar 3 (strain ATCC 27815 / 27 / NCTC 11736)

Sub-pathway: L-asparagine from L-aspartate (ammonia route)
Step 1 of 1: Aspartate--ammonia ligase, gene asnA (UPA3_0379), UniProt B1AJ02, EC 6.3.1.1
  L-aspartate + NH4(+) + ATP = L-asparagine + AMP + diphosphate + H(+) [RHEA:11372]
  Location: Cytoplasm
  Evidence for the pathway: by sequence model

Pathway: L-asparagine biosynthesis (amino-acid biosynthesis) in Ureaplasma parvum serovar 3 (strain ATCC 27815 / 27 / NCTC 11736).
